Candidate Homo sapiens genes, from OCR of the figure and alias matching: PIEZO1, LRP6, NOS3, ENO4, CTNNB1, WNT1, WNT2, WNT2B, WNT3, WNT3A, WNT4, WNT6, WNT7A, WNT7B, WNT8A, WNT8B, WNT9A, WNT9B, WNT10A, WNT10B, WNT11, WNT16, WNT5A, WNT5B, ATP2A1, ATP2A2, ATP2A3

Caption: The effects of mild and aggressive mechanical stimulations on LRP6, JNK signaling, eNOS production, and calcium ions in cardiomyocytes. (A,B) Piezo1 distribution observed to be different after subjected to mild and aggressive mechanical stimulations. (C) Cardiomyocytes subjected to 5% stretching for 24 h increased the LRP6/β-catenin (Wnt pathway) signaling. The SERCA2 is known to act as calcium transporter on the sarco/endoplasmic reticulum to promote cell contractility. In this study, SERCA was detected in the cardiomyocytes. (D) Piezo1 inhibition reduced calcium release at 5%. (E) At 25%, calcium ion release and T-eNOS protein level were reduced compared to 5%. (F) Piezo1 inhibition at 25% reduced calcium ion release; however, significantly increased LRP6/β-catenin, and JNK.
Paper: Mechanical Stretching Simulates Cardiac Physiology and Pathology through Mechanosensor Piezo1. Tzyy-Yue Wong, et al. J Clin Med. 2018 Nov;7(11):410. PMC6262272, F7a
Pathway figure: Mechanical Stretching Simulates Cardiac Physiology and Pathology through Mechanosensor Piezo1
